GMP biosynthesis in Bacillus cereus (strain ATCC 10987 / NRS 248)

Class: Purine metabolism

Sub-pathway: GMP from XMP (L-Gln route)
Step 1 of 1: GMP synthase [glutamine-hydrolyzing], gene guaA (BCE_0291), UniProt Q73ER7, EC 6.3.5.2
  XMP + L-glutamine + ATP + H2O = GMP + L-glutamate + AMP + diphosphate + 2 H(+) [RHEA:11680]
  Function: Catalyzes the synthesis of GMP from XMP.
  Evidence for the pathway: by sequence model
